PSMB1 (proteasome (prosome, macropain) subunit, beta type, 1)
Signalling relations curated in SPIKE. Organism: Homo sapiens.

Interacts with: TNFRSF14 (Y2H) [PMID 17145710, 17353931]; RIOK3 (Y2H) [PMID 17145710, 17353931]; ILK (Y2H) [PMID 17145710]; PSMA2 (Y2H) [PMID 17145710]; EPB41 (Y2H) [PMID 17145710, 17353931]; PSMD4 (IP) [PMID 16990800]; PSMB8 (Y2H) [PMID 17145710]; PSMB7 (Y2H) [PMID 14733938, 17145710, 17948026]; PSMB5 (Y2H) [PMID 14733938, 17145710, 17948026]; PSMB3 (Y2H) [PMID 17145710, 17948026]; PSMB2 (Y2H) [PMID 17948026]; EIF6 (Y2H) [PMID 17145710, 17353931]; POMP (Y2H) [PMID 14733938, 17948026]; IKBKE (Y2H) [PMID 17145710, 17353931]; TSC22D1 (Y2H) [PMID 17145710, 17353931]; VCL (IP) [PMID 16189514]; PSMA1 (IP) [PMID 16713569]; VHL (Y2H) [PMID 17145710, 17353931]; KLHL8 (IP) [PMID 16713569]; ATP6V0D1 (IP) [PMID 16713569]; CASP4 (Y2H) [PMID 17145710, 17353931]; HLA-B (Y2H) [PMID 17145710, 17353931]; DCP2 (Y2H) [PMID 15231747]; FTSJ1 (Y2H) [PMID 17145710, 17353931]; PLK1 (IP) [PMID 16189514]
Interacts with: WRAP73 (Y2H) [PMID 17145710]; DSTYK (Y2H) [PMID 17145710, 17353931]; PASK (Y2H) [PMID 17145710, 17353931]; CIAO1 (Y2H) [PMID 17145710, 17353931]